CHCHD3 (Homo sapiens): relations recorded in PhosphoSitePlus

CHCHD3 has its phosphorylation controlled by PRKACA [PMID 27153535].